Caption: The Kennedy pathway of phosphatidylcholine synthesis and breakdown to phosphatidic acid. PLA2/A1, phospholipase A2/A1; LPL, lysophospholipase. (; ).
Paper: Gemcitabine diphosphate choline is a major metabolite linked to the Kennedy pathway in pancreatic cancer models in vivo. T E Bapiro, et al. Br J Cancer. 2014 Jul 15;111(2):318-325. PMC4102943, F1
Pathway figure: The Kennedy pathway of phosphatidylcholine synthesis and breakdown to phosphatidic acid
